Ortholog: Ampelovirus putative coat protein
KEGG ortholog K27025

Functional classification:
KEGG Orthology (KO) > Not Included in Pathway or Brite > Unclassified: genetic information processing > Viral proteins
